Tropisetron
organism not stated, Comparative Toxicogenomics Database, MeSH D000077526

Effects on cell and tissue processes:
- Tropisetron results in decreased serotonin-gated cation-selective signaling pathway (PMID 34654991)
